Peptidoglycan recycling in Francisella tularensis subsp. tularensis (strain SCHU S4 / Schu 4)

Class: Cell wall biogenesis

Member: N-acetylmuramic acid 6-phosphate etherase, gene murQ (FTT_1494c), UniProt Q5NEW3, EC 4.2.1.126
  N-acetyl-D-muramate 6-phosphate + H2O = N-acetyl-D-glucosamine 6-phosphate + (R)-lactate [RHEA:26410]
  Evidence for the pathway: by sequence model
